Organism: Homo sapiens
Source: miRTarBase
Content: experimentally tested microRNA to target interactions; genes are those of the organism named

Weak evidence from HITS-CLIP, PMID 19536157 (51):
- GMPR (guanosine monophosphate reductase)
- LRSAM1 (leucine rich repeat and sterile alpha motif containing 1)
- NUDT5 (nudix hydrolase 5)
- ZBTB34 (zinc finger and BTB domain containing 34)
- HIVEP3 (HIVEP zinc finger 3)
- PCDH17 (protocadherin 17)
- TMEM218 (transmembrane protein 218)
- CABP4 (calcium binding protein 4)
- PXDN (peroxidasin)
- TRUB2 (TruB pseudouridine synthase family member 2)
- SHB (SH2 domain containing adaptor protein B)
- TBL2 (transducin beta like 2)
- RETSAT (retinol saturase)
- BKGD (beta-keto-L-gulonate decarboxylase)
- CYB561D1 (cytochrome b561 family member D1)
- GPR146 (G protein-coupled receptor 146)
- PIGQ (phosphatidylinositol glycan anchor biosynthesis class Q)
- MFSD6 (major facilitator superfamily domain containing 6)
- FAM174C (family with sequence similarity 174 member C)
- HACD4 (3-hydroxyacyl-CoA dehydratase 4)
- AKR7A2 (aldo-keto reductase family 7 member A2)
- HMGCLL1 (3-hydroxy-3-methylglutaryl-CoA lyase like 1)
- HRNR (hornerin)
- RAB3C (RAB3C, member RAS oncogene family)
- STK40 (serine/threonine kinase 40)
- SRD5A1 (steroid 5 alpha-reductase 1)
- PEBP1 (phosphatidylethanolamine binding protein 1)
- TMEM178B (transmembrane protein 178B)
- CLIC5 (CLIC family member 5)
- RNF187 (ring finger protein 187)
- CDT1 (chromatin licensing and DNA replication factor 1)
- ZNF236 (zinc finger protein 236)
- EDN2 (endothelin 2)
- LINGO2 (leucine rich repeat and Ig domain containing 2)
- PPP1R3E (protein phosphatase 1 regulatory subunit 3E)
- DPYSL5 (dihydropyrimidinase like 5)
- LIF (LIF interleukin 6 family cytokine)
- TMEM201 (transmembrane protein 201)
- SAPCD2 (suppressor APC domain containing 2)
- ALDH1L2 (aldehyde dehydrogenase 1 family member L2)
- CAPN6 (calpain 6)
- KLF2 (KLF transcription factor 2)
- SIGLEC10 (sialic acid binding Ig like lectin 10)
- MTRF1L (mitochondrial translation release factor 1 like)
- SPA17 (sperm autoantigenic protein 17)
- ASB7 (ankyrin repeat and SOCS box containing 7)
- RAB21 (RAB21, member RAS oncogene family)
- GRM1 (glutamate metabotropic receptor 1)
- OSTM1 (osteoclastogenesis associated transmembrane protein 1)
- PDE4DIP (phosphodiesterase 4D interacting protein)
- ADAMTS1 (ADAM metallopeptidase with thrombospondin type 1 motif 1)

Weak evidence from HITS-CLIP, PMID 23313552 (17):
- PSMB9 (proteasome 20S subunit beta 9)
- PARD3 (par-3 family cell polarity regulator)
- MOG (myelin oligodendrocyte glycoprotein)
- ENTREP3 (endosomal transmembrane epsin interactor 3)
- CDK9 (cyclin dependent kinase 9)
- ANGPTL3 (angiopoietin like 3)
- SAMD8 (sterile alpha motif domain containing 8)
- FAM151B (family with sequence similarity 151 member B)
- PGM2L1 (phosphoglucomutase 2 like 1)
- C20orf144 (chromosome 20 open reading frame 144)
- NCKAP1 (NCK associated protein 1)
- FITM2 (fat storage inducing transmembrane protein 2)
- ZBTB8B (zinc finger and BTB domain containing 8B)
- SAR1A (secretion associated Ras related GTPase 1A)
- LGSN (lengsin, lens protein with glutamine synthetase domain)
- CFAP107 (cilia and flagella associated protein 107)
- CNDP1 (carnosine dipeptidase 1)

Weak evidence from HITS-CLIP, PMID 23824327 (235):
PCCB, TP53, ZNF106, OXA1L, IKBKE-AS1, FADS1, OGFOD1, MICALL1, IGLON5, NPR1, TLCD2, RNF115, GPR26, GLO1, CCR5, SLC10A6, AP1S3, QTMAN, ARHGAP35, ADD1, ZNF785, ADM2, C6, RAB13, CISD3,
PI4K2B, TUBD1, KIAA1958, CATSPER4, SLC38A5, POC1A, DNMT3A, ZMIZ2, NFAM1, RUSC2, CCDC9B, E2F2, RASA4, RBM33, RAX, C17orf75, SORD, DAZAP2, BMPR1A, S1PR1, GNL3L, FKBP5, PRKCA, LRIG1, PIWIL1,
THEM4, SCRG1, KIAA1586, TLX1, KLK2, LRRC47, SYNGR1, HM13, CILP2, TRIM65, ZNF689, GGPS1, FKTN, ESS2, UST, MCL1, LETM2, AKR1D1, VSIG2, NLRP9, LRRC58, PAX1, DENND5B, DIP2C, SORBS2,
ZSCAN2, PIGO, TASOR, AR, SMAGP, ZSCAN16, KCNJ11, TOP3A, HES2, ZNF677, VSIG1, FBXO42, DEPP1, GTF2H5, TENM3, VTA1, MYLK3, SSBP2, LRIF1, TMEM109, SPANXN5, ORAI2, ZNF716, ARL10, MRE11,
NT5C2, SPANXN1, HOXA13, HMGCS1, SLC4A4, APOL6, ATP2B3, MYOZ3, VEGFA, DHTKD1, ZNF333, SNAP29, GPR155, MRPL17, CYP2B6, LMBR1L, PTAFR, ARRDC3, SVOP, HMGB1, ZNF566, NAV1, MACROD2, ANO7, XIAP,
IL10RB, GSR, CENPM, LEFTY2, FAM229B, CAV1, SLC22A6, ACO1, APTX, SHROOM4, PARVA, PEX26, KDELR1, GRID1, AGTPBP1, EPHX2, VN1R1, C6orf132, ZNF195, SLIT1, ALDH1A2, POMGNT1, KANSL1, PRRG4, WDR70,
SEMA5A, ZBTB26, LRRC3C, COMMD2, WDR31, STOML1, PACS1, RNF216, NXPE2, C2CD2L, GJD3, NBPF3, LAT2, CREBBP, AGTRAP, AGO3, IFNAR1, FAM153B, IMP4, MLXIPL, RPL7L1, JAKMIP3, XTBD1, ZDHHC15, ALDH6A1,
SPCS1, SPIB, NIPA1, DUOX2, UGGT1, PPIE, MTO1, XRCC2, ZCCHC8, ARID3A, LSM10, TSPAN1, C3orf62, DUSP10, ABL2, SNW1, TIPE1, BDP1, PPP5D1P, HPSE, TMEM132C, CACNG8, MACC1, FEM1A, GPR45,
GPR55, RILPL1, MAFK, CCDC107, PDE4C, KCNMB1, SMCR8, RNF170, ABLIM1, METTL14, STXBP5L, ALG1, MSANTD3, OCIAD2, CAVIN4, RNF157, PANK3, PEA15, ATP6AP1L, METTL21A, SNRPD1, STX1B, RDH13, LSAMP, GJB1,
COL19A1, TM4SF20, ZNF652, MED28, FAM241A, PRPSAP1, GIPC1, CERT1, GLYAT, CNNM3

Weak evidence from HITS-CLIP, PMID 24906430 (6):
- RNF149 (ring finger protein 149)
- RRP36 (ribosomal RNA processing 36)
- STPG1 (sperm tail PG-rich repeat containing 1)
- TMOD3 (tropomodulin 3)
- ZKSCAN1 (zinc finger with KRAB and SCAN domains 1)
- DARS2 (aspartyl-tRNA synthetase 2, mitochondrial)

Weak evidence from HITS-CLIP, PMID 27418678 (4):
- HAUS3 (HAUS augmin like complex subunit 3)
- CCDC69 (coiled-coil domain containing 69)
- TSPAN14 (tetraspanin 14)
- RTTN (rotatin)

Weak evidence from HITS-CLIP, PMID 28735896 (1):
- NKX6-3 (NK6 homeobox 3)

Weak evidence from PAR-CLIP, HITS-CLIP, PMID 21572407 (1):
- F2 (coagulation factor II, thrombin)

Weak evidence from PAR-CLIP, PMID 20371350 (6):
- AFF1 (ALF transcription elongation factor 1)
- BTN2A2 (butyrophilin subfamily 2 member A2)
- CHST15 (carbohydrate sulfotransferase 15)
- EFEMP2 (EGF-like fibulin extracellular matrix protein 2)
- NRBF2 (nuclear receptor binding factor 2)
- VWA5A (von Willebrand factor A domain containing 5A)

Weak evidence from PAR-CLIP, PMID 21572407 (9):
SAMD5 DNAJC28 ZBTB24 MAP2K4 RXRA ING1 STK11IP RGS17 CNKSR3

Weak evidence from PAR-CLIP, PMID 22012620 (8):
AMOTL1 C6orf47 CMSS1 CMTM6 DBN1 NOM1 SKIL SLC23A1

Weak evidence from PAR-CLIP, PMID 22100165 (1):
UQCC6

Weak evidence from PAR-CLIP, PMID 23446348 (4):
TXNIP, BRIX1, ZNF264, FBXO17

Weak evidence from PAR-CLIP, PMID 23592263 (7):
BCORL1 CES2 CTNS FAM13C HMOX1 MAPK1 SLC26A2

Weak evidence from PAR-CLIP, PMID 24398324 (1):
MAT2A

Weak evidence from PAR-CLIP, PMID 26701625 (8):
AURKA, C2CD4C, GIGYF1, GRB2, HDAC7, HMGA1, RGP1, SH2D5

Weak evidence from PAR-CLIP, PMID 27292025 (17):
AOPEP BAIAP2L1 CENPI CLDN16 GTF3C6 HMGN2 KDSR LMAN2L METTL2B NR3C1 PCNX2 PIAS2 RABGAP1L RFC2 TMEM154 TPRG1L ZNF556

microRNA: hsa-miR-660-3p
